# beta-glucan degradation locus of uncultured bacterium (PUL0332)

Experimentally studied polysaccharide utilization locus (dbCAN-PUL).
Substrate: beta-glucan
Direction: degradation
Organism: uncultured bacterium
Genome: LT674122, 387-30039
Loci: SIP56247.1-SIP56265.1
Evidence: fosmid library screen, enzyme activity assay, thin layer chromatography
PMID: 28091525
CAZyme families: CE7,GH127,GH2,GH5_2,GH5_7,GH94,GH97
Paper: A fibrolytic potential in the human ileum mucosal microbiota revealed by functional metagenomic. 28091525, Sci Rep. 2017 Jan 16;7:40248. doi: 10.1038/srep40248.

The digestion of dietary fibers is a major function of the human intestinal microbiota. So far this function has been attributed to the microorganisms inhabiting the colon, and many studies have focused on this distal part of the gastrointestinal tract using easily accessible fecal material. However, microbial fermentations, supported by the presence of short-chain fatty acids, are suspected to occur in the upper small intestine, particularly in the ileum. Using a fosmid library from the human ileal mucosa, we screened 20,000 clones for their activities against carboxymethylcellulose and xylans chosen as models of the major plant cell wall (PCW) polysaccharides from dietary fibres. Eleven positive clones revealed a broad range of CAZyme encoding genes from Bacteroides and Clostridiales species, as well as Polysaccharide Utilization Loci (PULs). The functional glycoside hydrolase genes were identified, and oligosaccharide break-down products examined from different polysaccharides including mixed-linkage beta-glucans. CAZymes and PULs were also examined for their prevalence in human gut microbiome. Several clusters of genes of low prevalence in fecal microbiome suggested they belong to unidentified strains rather specifically established upstream the colon, in the ileum. Thus, the ileal mucosa-associated microbiota encompasses the enzymatic potential for PCW polysaccharide degradation in the small intestine.

Genes in order:

SIP56247.1, 388-1368 (-): CAZyme, GH5_2
SIP56248.1, 1481-2773 (-): CAZyme, GH5_7
SIP56249.1, 2865-4148 (-): CAZyme, CE7
SIP56250.1, 4221-5114 (-): transcription factor, HTH_AraC,HTH_AraC,DBD-SUPERFAMILY + 0036286,DBD-SUPERFAMILY + 0035607
SIP56251.1, 5459-7903 (-): CAZyme, GH2
SIP56252.1, 8126-10612 (+): CAZyme, GH94
SIP56253.1, 10631-11635 (+): transporter, TC 8.A.5.1.3
SIP56254.1, 11642-13657 (+): CAZyme, GH97
SIP56255.1, 13849-14487 (+): hypothetical protein
SIP56256.1, 14611-15240 (+): hypothetical protein
SIP56257.1, 15386-15619 (-): hypothetical protein
SIP56258.1, 15634-15810 (-): signal transduction protein, NTP_transf_2
SIP56259.1, 16671-16808 (-): hypothetical protein
SIP56260.1, 16805-19300 (-): hypothetical protein
SIP56261.1, 19405-21144 (-): transporter, TC 8.A.46.1.1
SIP56262.1, 21175-24246 (-): transporter, TC 1.B.14.6.1
SIP56263.1, 24302-26392 (-): CAZyme, GH127
SIP56264.1, 26512-27642 (-): Aldose 1-epimerase precursor
SIP56265.1, 27673-30039 (-): CAZyme, GH127